L-Formylkynurenine
KEGG compound C02700
Also called: N-Formyl-L-kynurenine; N-Formylkynurenine

Properties
- Formula: C11H12N2O4
- Exact mass: 236.0797
- Mol weight: 236.22

Reactions
- L-Tryptophan + Oxygen <=> L-Formylkynurenine (R00678, EC 1.13.11.11, 1.13.11.52)
- L-Formylkynurenine + H2O <=> Formate + L-Kynurenine (R01959, EC 3.5.1.9)
- L-Formylkynurenine + H2O <=> Formylanthranilate + L-Alanine (R03936, EC 3.7.1.3)

Pathways
- Tryptophan metabolism (map00380)
- Metabolic pathways (map01100)
- Biosynthesis of cofactors (map01240)

Modules
- Tryptophan metabolism, tryptophan => kynurenine => 2-aminomuconate (M00038)
- NAD biosynthesis, tryptophan => quinolinate => NAD (M00912)

Cross-references
- CAS: 1022-31-7
- PubChem: 5664
- KNApSAcK: C00007605
- PDB-CCD: NFK[PDBj]
- NIKKAJI: J426.764H
